EC 3.6.1.53, Mn2+-dependent ADP-ribose/CDP-alcohol diphosphatase (SABIO-RK enzyme)
Other names: CDP-choline phosphohydrolase; Mn2+-dependent ADP-ribose/CDP-alcohol pyrophosphatase; ADPRibase-Mn
Class: Hydrolases > Acting on acid anhydrides > In phosphorous-containing anhydrides

Reactions measured:
- H2O + ADPribose <-> AMP + D-Ribose 5-phosphate
- ADP + H2O <-> Phosphate + AMP
- H2O + CDPcholine <-> CMP + Choline phosphate
- H2O + CDPethanolamine <-> CMP + Ethanolamine phosphate